Possible Homo sapiens genes, matched automatically to the figure's text: HIF1A, EPAS1, HIF3A, ARNT, ARNT2, BMAL1, METTL3, PIK3CA, PIK3CB, PIK3CD, PIK3CG, PIK3R3, PIK3R4, PIK3R5, PIK3R6, PIK3R1, PIK3R2, AKT1, AKT2, AKT3, TUBE1, OPRL1

Caption: Schematic overview of the mechanisms whereby METTL3 controls PI3K/AKT signaling activity in the context of DO-related EPC angiogenesis. During DO-related tissue regeneration, the DO gap is a hypoxic environment. Upon upregulation, METTL3 can target VEGF to gradually increase and positively regulate PI3K activity and AKT phosphorylation, with such PI3K/AKT signaling partially strengthening the expression of VEGF, ultimately promoting EPC proliferation, migration, and tube formation during DO and thereby facilitating osteogenesis.
Paper: The RNA Methyltransferase METTL3 Promotes Endothelial Progenitor Cell Angiogenesis in Mandibular Distraction Osteogenesis via the PI3K/AKT Pathway. Weidong Jiang, et al. Front Cell Dev Biol. 2021;9:720925. PMC8591310, F6
Pathway figure: RNA Methyltransferase METTL3 Promotes Endothelial Progenitor Cell Angiogenesis in Mandibular Distraction Osteogenesis via the PI3K/AKT Pathway
